Pathway: peptidoglycan biosynthesis
Organism: Photorhabdus laumondii subsp. laumondii (strain DSM 15139 / CIP 105565 / TT01) (Photorhabdus luminescens subsp. laumondii)

Class: Cell wall biogenesis

Member: D-alanine--D-alanine ligase, gene ddl (plu3652), UniProt Q7N149, EC 6.3.2.4
  2 D-alanine + ATP = D-alanyl-D-alanine + ADP + phosphate + H(+) [RHEA:11224]
  Cofactors: Mg(2+), Mn(2+)
  Location: Cytoplasm
  Evidence for the pathway: by sequence model
Member: Phospho-N-acetylmuramoyl-pentapeptide-transferase, gene mraY (plu3657), UniProt Q7N144, EC 2.7.8.13
  UDP-N-acetyl-alpha-D-muramoyl-L-alanyl-gamma-D-glutamyl-meso-2,6-diaminopimeloyl-D-alanyl-D-alanine + di-trans,octa-cis-undecaprenyl phosphate = di-trans,octa-cis-undecaprenyl diphospho-N-acetyl-alpha-D-muramoyl-L-alanyl-D-glutamyl-meso-2,6-diaminopimeloyl-D-alanyl-D-alanine + UMP [RHEA:28386]
  Cofactors: Mg(2+)
  Location: Cell inner membrane; Multi-pass membrane protein
  Function: Catalyzes the initial step of the lipid cycle reactions in the biosynthesis of the cell wall peptidoglycan: transfers peptidoglycan precursor phospho-MurNAc-pentapeptide from UDP-MurNAc-pentapeptide onto the lipid carrier undecaprenyl phosphate, yielding undecaprenyl-pyrophosphoryl-MurNAc-pentapeptide, known as lipid I.
  Evidence for the pathway: by sequence model
Member: Biosynthetic peptidoglycan transglycosylase, gene mtgA (plu4006), UniProt Q7N087, EC 2.4.99.28
  [GlcNAc-(1->4)-Mur2Ac(oyl-L-Ala-gamma-D-Glu-L-Lys-D-Ala-D-Ala)](n)-di-trans,octa-cis-undecaprenyl diphosphate + beta-D-GlcNAc-(1->4)-Mur2Ac(oyl-L-Ala-gamma-D-Glu-L-Lys-D-Ala-D-Ala)-di-trans,octa-cis-undecaprenyl diphosphate = [GlcNAc-(1->4)-Mur2Ac(oyl-L-Ala-gamma-D-Glu-L-Lys-D-Ala-D-Ala)](n+1)-di-trans,octa-cis-undecaprenyl diphosphate + di-trans,octa-cis-undecaprenyl diphosphate + H(+) [RHEA:23708]
  Location: Cell inner membrane; Single-pass membrane protein
  Evidence for the pathway: by sequence model
Member: UDP-N-acetylglucosamine 1-carboxyvinyltransferase, gene murA (plu4028), UniProt Q7N068, EC 2.5.1.7
  phosphoenolpyruvate + UDP-N-acetyl-alpha-D-glucosamine = UDP-N-acetyl-3-O-(1-carboxyvinyl)-alpha-D-glucosamine + phosphate [RHEA:18681]
  Location: Cytoplasm
  Evidence for the pathway: by sequence model
Member: UDP-N-acetylenolpyruvoylglucosamine reductase, gene murB (plu4733), UniProt Q7MYE5, EC 1.3.1.98
  UDP-N-acetyl-alpha-D-muramate + NADP(+) = UDP-N-acetyl-3-O-(1-carboxyvinyl)-alpha-D-glucosamine + NADPH + H(+) [RHEA:12248]
  Cofactors: FAD
  Location: Cytoplasm
  Evidence for the pathway: by sequence model
Member: UDP-N-acetylmuramate--L-alanine ligase, gene murC (plu3653), UniProt Q7N148, EC 6.3.2.8
  UDP-N-acetyl-alpha-D-muramate + L-alanine + ATP = UDP-N-acetyl-alpha-D-muramoyl-L-alanine + ADP + phosphate + H(+) [RHEA:23372]
  Location: Cytoplasm
  Function: Cell wall formation.
  Evidence for the pathway: by sequence model
Member: UDP-N-acetylmuramoylalanine--D-glutamate ligase, gene murD (plu3656), UniProt Q7N145, EC 6.3.2.9
  UDP-N-acetyl-alpha-D-muramoyl-L-alanine + D-glutamate + ATP = UDP-N-acetyl-alpha-D-muramoyl-L-alanyl-D-glutamate + ADP + phosphate + H(+) [RHEA:16429]
  Location: Cytoplasm
  Function: Cell wall formation. Catalyzes the addition of glutamate to the nucleotide precursor UDP-N-acetylmuramoyl-L-alanine (UMA).
  Evidence for the pathway: by sequence model
Member: UDP-N-acetylmuramoyl-L-alanyl-D-glutamate--2,6-diaminopimelate ligase, gene murE (plu3659), UniProt Q7N142, EC 6.3.2.13
  UDP-N-acetyl-alpha-D-muramoyl-L-alanyl-D-glutamate + meso-2,6-diaminopimelate + ATP = UDP-N-acetyl-alpha-D-muramoyl-L-alanyl-gamma-D-glutamyl-meso-2,6-diaminopimelate + ADP + phosphate + H(+) [RHEA:23676]
  Cofactors: Mg(2+)
  Location: Cytoplasm
  Evidence for the pathway: by sequence model
Member: UDP-N-acetylglucosamine--N-acetylmuramyl-(pentapeptide) pyrophosphoryl-undecaprenol N-acetylglucosamine transferase, gene murG (plu3654), UniProt Q7N147, EC 2.4.1.227
  di-trans,octa-cis-undecaprenyl diphospho-N-acetyl-alpha-D-muramoyl-L-alanyl-D-glutamyl-meso-2,6-diaminopimeloyl-D-alanyl-D-alanine + UDP-N-acetyl-alpha-D-glucosamine = di-trans,octa-cis-undecaprenyl diphospho-[N-acetyl-alpha-D-glucosaminyl-(1->4)]-N-acetyl-alpha-D-muramoyl-L-alanyl-D-glutamyl-meso-2,6-diaminopimeloyl-D-alanyl-D-alanine + UDP + H(+) [RHEA:31227]
  Location: Cell inner membrane; Peripheral membrane protein; Cytoplasmic side
  Evidence for the pathway: by sequence model
Member: Glutamate racemase, gene murI (plu4734), UniProt Q7MYE4, EC 5.1.1.3
  L-glutamate = D-glutamate [RHEA:12813]
  Evidence for the pathway: by sequence model
